A glycan

[Properties]
Mass: 922.7
Composition: (Kdo)2 (Lgro-manHep)2 (P)1

This glycan is (Kdo)2 (Lgro-manHep)2 (P)1.
KEGG glycan G13206
